MNXR144465: ADP-ribose diphosphatase

Reaction: CMP + aldehydo-D-ribose 5-phosphate = CDPribose + H2O
Not balanced or not checked.
Compounds:
- CMP (MNXM1103302; chebi:60377), C9H12N3O8P, charge -2, SMILES NC1=NC(=O)N([C@@H]2O[C@H](COP(=O)([O-])[O-])[C@@H](O)[C@H]2O)C=C1
- aldehydo-D-ribose 5-phosphate (MNXM1363911; chebi:58273), C5H9O8P, charge -2, SMILES O=C[C@H](O)[C@H](O)[C@H](O)COP(=O)([O-])[O-]
- CDPribose (MNXM167402; sabiorkM:23049)
- H2O (WATER; mnx:WATER), H2O, charge 0, SMILES [H]O[H]
EC numbers: 3.6.1.13 (ADP-ribose diphosphatase)

The same reaction in each source database:
- SABIO-RK 7965: H2O + CDPribose = CMP + D-Ribose 5-phosphate
